Relations of Homo sapiens NUP62 in PhosphoSitePlus, through Pathway Commons

NUP62 has its phosphorylation controlled by MAPK12 [PMID 30401435].